A mathematical model

Component parameters
  values: sigma = 5e-07 dm, CNG_tot = 1.3e-13 mole per dm squared, CaM_tot = 2e-05 mole per dm cubed, km_CNG_0 = 0.01 per second, km_CaM4 = 2.5 per second, kp_CaM4 = 1.1e+09 dm 6 per second per mole squared, kp_CNG_i = 2.1e+06 dm 3 per second per mole, km_CNG_i = 0.34 per second, i_Ca = 20000 per second, k_Ca = 1e-10 mole per dm squared per second, K_Ca = 1.2e-07 mole per dm cubed
  kp_act = {5.5 if time > 0.1 and time < 0.2; 5.5 if time > 4.1 and time < 4.2; otherwise 1.6e-05}
Component dCNG_o_dt
  values: CNG_o = 0 mole per dm squared
  d(CNG_o)/dtime = kp_act * (CNG_tot - CNG_o - CNG_i) - km_CNG_0 * CNG_o - kp_CNG_i * CNG_o * CaM4
  CNG_o_normalized = CNG_o / CNG_tot
Component dCa_dt
  values: Ca = 0 mole per dm cubed
  d(Ca)/dtime = CNG_o / sigma * i_Ca - k_Ca / sigma * Ca / (Ca + K_Ca) - 4 * (kp_CaM4 * Ca^2 * (CaM_tot - CaM4 - CNG_i / sigma) - km_CaM4 * CaM4)
  Ca_normalized = Ca * 10000
Component dCaM4_dt
  values: CaM4 = 0 mole per dm cubed
  d(CaM4)/dtime = kp_CaM4 * Ca^2 * (CaM_tot - CaM4 - CNG_i / sigma) - km_CaM4 * CaM4 - kp_CNG_i / sigma * CaM4 * (CNG_tot - CNG_o) + km_CNG_i / sigma * CNG_i
  CaM4_normalized = CaM4 / CaM_tot
Component dCNG_i_dt
  values: CNG_i = 0 mole per dm squared
  d(CNG_i)/dtime = (-km_CNG_i) * CNG_i + kp_CNG_i * CaM4 * (CNG_tot - CNG_i)
  CNG_i_normalized = CNG_i / CNG_tot
Component dCNG_c_dt
  CNG_c = CNG_tot - CNG_o - CNG_i
Component dCaM_dt
  CaM = CaM_tot - CaM4 - 1 / sigma * CNG_i

This is Model of Calcium Oscillations Due to Negative Feedback in Olfactory Cilia (CellML model, repository ModelEngineering/ExplorerSB).

Publication: PMID 16326896

This model is known to run in both PCEnv and COR. It recreates the published results, and is currently set up for a dual pulse experiment, with duration of 100 milliseconds. The model is relatively stiff, so maximum step size and number of steps might have to be adjusted to obtain discernible changes.
Abstract: We present a mathematical model for calcium oscillations in the cilia of olfactory sensory neurons. The underlying mechanism is based on direct negative regulation of cyclic nucleotide-gated channels by calcium/calmodulin and does not require any autocatalysis such as calcium-induced calcium release. The model is in quantitative agreement with available experimental data, both with respect to oscillations and to fast adaptation. We give predictions for the ranges of parameters in which oscillations should be observable. Relevance of the model to calcium oscillations in other systems is discussed.
The original paper reference is cited below:
Model of Calcium Oscillations Due to Negative Feedback in Olfactory Cilia, J. Reidl, P. Borowski, A. Sensse, J. Starke, M. Zapotocky, and M. Eiswirth, 2006, Biophysical Journal, 90, 1147-1155. PubMed ID: 16326896